Organism: Bos taurus
Type: enzyme
General function: Involved in calcium ion binding

Associated metabolites
Calcium

Protein: EF-hand calcium-binding domain-containing protein 3 (gene EFCAB3, UniProt Q2T9P0, BMDBP02770)